PRMT8
Organism: Homo sapiens

Complexes listed under this subunit:
1. PRMT8 x2 [PDB; PDB:5dst, PDB:4x41]